# TtrR regulon

Organism: Shewanella sp ANA-3
Source: RegPrecise 3
Regulator type: Transcription factor
Size: 5 genes in 2 operons
Method: comparative genomics reconstruction; positions are relative to the first gene's start codon

Regulated operons:
Operon ttrS-ttrR
  Site: ACTATAGTGGTTTTCCACATAGCG at -147 (score 5.9)
  ttrS (Shewana3_0636): Tetrathionate reduction sensor protein TtrS
  ttrR (Shewana3_0637): Tetrathionate reduction response regulator protein TtrR, LuxR family
Operon ttrB-ttrC-ttrA
  Site: CGCTATGTGGAAAACCACTATAGT at -131 (score 5.9)
  ttrB (Shewana3_0635): Tetrathionate reductase subunit B
  ttrC (Shewana3_0634): Tetrathionate reductase subunit C
  ttrA (Shewana3_0633): Tetrathionate reductase subunit A

Biological process: Tetrathionate reduction
Effector: Tetrathionate
Regulator family: LuxR
Regulator locus tag: Shewana3_0637
Regulog: TtrR - Shewanellaceae
